Fzd3 (MGI:MGI:108476)
GO-CAM causal activity model. Organism: Mus musculus.

Annotated activities:
- Fzd3 acts causally upstream of or within neural tube closure [genetic interaction: PMID 16495441]
- Fzd3 acts causally upstream of or within post-anal tail morphogenesis [mutant phenotype: PMID 21746835]
- Fzd3 acts causally upstream of or within neuron migration (occurs in hindbrain; results in movement of motor neuron) [mutant phenotype: PMID 20631168]
- Fzd3 acts causally upstream of or within establishment of planar polarity [genetic interaction: PMID 16495441]
- Fzd3 acts causally upstream of or within midbrain development (results in development of embryo) [genetic interaction: PMID 19842188]
- Fzd3 acts causally upstream of or within cell proliferation in midbrain (occurs in embryo) [genetic interaction: PMID 19842188]
- Fzd3 acts causally upstream of or within commissural neuron axon guidance (occurs in future spinal cord; occurs in commissural neuron) [mutant phenotype: PMID 14671310]
- Fzd3 acts causally upstream of or within inner ear morphogenesis [genetic interaction: PMID 16495441]
- Fzd3 has protein binding; input Cthrc1 [physical interaction: PMID 18606138]
Other statements:
- Fzd3 (located in apical part of cell (part of epithelial cell; part of stomach)) [direct assay: PMID 19300477]
- Fzd3 (located in apical part of cell (part of organ of Corti; part of auditory hair cell)) [direct assay: PMID 16495441]
- Fzd3 (located in apical part of cell (part of organ of Corti; part of cochlear outer hair cell)) [direct assay: PMID 16687519]
- Fzd3 (located in apical plasma membrane (part of cochlear inner hair cell)) [direct assay: PMID 20016102]
- Fzd3 (located in filopodium tip) [direct assay: PMID 24305805]
- Fzd3 (located in lateral plasma membrane) [direct assay: PMID 20473291]
- Fzd3 (located in plasma membrane (part of cochlear inner hair cell)) [direct assay: PMID 20016102]
- Fzd3 (located in plasma membrane (part of spinal cord)) [direct assay: PMID 19966784]